MetJ - Vibrionales
Vibrionales, RegPrecise 3

Biological process: Methionine metabolism; Methionine biosynthesis
Effector: S-adenosylmethionine
Regulator family: MetJ
Regulator type: Transcription factor
Regulation mode: repressor
Genomes: Vibrio vulnificus CMCP6 (17 genes); Vibrio parahaemolyticus RIMD 2210633 (18 genes); Vibrio cholerae O1 biovar eltor str. N16961 (14 genes); Photobacterium profundum SS9 (16 genes); Vibrio fischeri ES114 (16 genes); Vibrio angustum S14 (18 genes); Vibrio salmonicida LFI1238 (15 genes); Vibrio shilonii AK1 (15 genes); Vibrio splendidus LGP32 (16 genes); Vibrio harveyi ATCC BAA-1116 (18 genes)
Most common sites: AGACATAT-(0)-AGACGTCT, AGACGTAA-(0)-AAATATCT, AGACGTCT-(0)-AGAAGTGT, AGAAGTGT-(0)-TGACGTCT, AGACGTCT-(0)-AGACGTAA, AGACGTCA-(0)-ACACTTCT

Regulated gene orthologs, most conserved first:
- metA (Homoserine O-succinyltransferase (EC 2.3.1.46)): 10 of 10 genomes (VV1_2772, VP1751, VC1611, PBPRA0369, VF_2063, VAS14_19416, VSAL_I2499, VSAK1_06879, VS_1677, VIBHAR_02491)
- metB (Cystathionine gamma-synthase (EC 2.5.1.48)): 10 of 10 genomes (VV1_1364, VP2765, VC2683, PBPRA0261, VF_2267, VAS14_21442, VSAL_I2747, VSAK1_09473, VS_2894, VIBHAR_00049)
- metL (Aspartokinase (EC 2.7.2.4) / Homoserine dehydrogenase (EC 1.1.1.3)): 10 of 10 genomes (VV1_1365, VP2764, VC2684, PBPRA0262, VF_2266, VAS14_21437, VSAL_I2748, VSAK1_09468, VS_2893, VIBHAR_00048)
- metN (Methionine ABC transporter ATP-binding protein): 10 of 10 genomes (VV1_0292, VP0706, VC0907, PBPRA2940, VF_0686, VAS14_21086, VSAL_I0886, VSAK1_10548, VS_2382, VIBHAR_01202)
- metI (Methionine ABC transporter permease protein): 10 of 10 genomes (VV1_0293, VP0705, VC0906, PBPRA2941, VF_0685, VAS14_21081, VSAL_I0887, VSAK1_10553, VS_2383, VIBHAR_01201)
- metQ (Methionine ABC transporter substrate-binding protein): 10 of 10 genomes (VV1_0294, VP0704, VC0905, PBPRA2942, VF_0684, VAS14_21076, VSAL_I0888, VSAK1_10558, VS_2384, VIBHAR_01200)
- metH (5-methyltetrahydrofolate--homocysteine methyltransferase (EC 2.1.1.13)): 10 of 10 genomes (VV1_1423, VP2717, VC0390, PBPRA3294, VF_0337, VAS14_19426, VSAL_I0442, VSAK1_04630, VS_0315, VIBHAR_03712)
- metJ (S-adenosylmethionine-responsive transcriptional repressor MetJ): 10 of 10 genomes (VV1_1362, VP2766, VC2682, PBPRA0260, VF_2268, VAS14_21447, VSAL_I2746, VSAK1_09478, VS_2895, VIBHAR_00050)
- metK (S-adenosylmethionine synthetase (EC 2.5.1.6)): 10 of 10 genomes (VV1_1536, VP2606, VC0472, PBPRA3134, VF_0439, VAS14_20221, VSAL_I0552, VSAK1_07864, VS_2655, VIBHAR_03568)
- metR (Homocysteine-responsive transcriptional regulator of methionine metabolism, LysR family): 10 of 10 genomes (VV1_2218, VP1976, VC1706, PBPRA1378, VF_1722, VAS14_04738, VSAL_I0860, VSAK1_00947, VS_1144, VIBHAR_02773)
- metE (5-methyltetrahydropteroyltriglutamate--homocysteine methyltransferase (EC 2.1.1.14)): 9 of 10 genomes (VV1_2219, VP1974, VC1704, PBPRA1379, VF_1721, VAS14_04733, VSAK1_00952, VS_1145, VIBHAR_02772)
- mtsA (Substrate-specific component MtsA of methionine-regulated ECF transporter): 8 of 10 genomes (VV21534, VPA1481, PBPRA2239, VF_1566, VAS14_04448, VSAL_I1988, VS_II0189, VIBHAR_05109)
- mtsB (Duplicated ATPase component MtsB of energizing module of methionine-regulated ECF transporter): 8 of 10 genomes (VV21533, VPA1482, PBPRA2240, VF_1565, VAS14_04453, VSAL_I1989, VS_II0188, VIBHAR_05108)
- mtsC (Transmembrane component MtsC of energizing module of methionine-regulated ECF transporter): 8 of 10 genomes (VV21532, VPA1483, PBPRA2241, VF_1564, VAS14_04458, VSAL_I1990, VS_II0187, VIBHAR_05107)
- metF (5,10-methylenetetrahydrofolate reductase (EC 1.5.1.20)): 8 of 10 genomes (VV1_1366, VP2763, VC2685, PBPRA0263, VF_2309, VSAL_I2762, VSAK1_09463, VIBHAR_00047)
- csd (Cysteine desulfurase (EC 2.8.1.7)): 7 of 10 genomes (VV1_2808, VC1184, VF_A0768, VAS14_13649, VSAL_II0879, VSAK1_06235, VIBHAR_02028)
- metT (Methionine transporter MetT, NhaC antiporter family): 7 of 10 genomes (VP0632, VCA0193, PBPRA2837, VAS14_16434, VSAK1_25825, VS_II1202, VIBHAR_01104)
- btuB (TonB-dependent outer membrane transporter for vitamin B12): 5 of 10 genomes (VV1_1173, VP2938, VSAK1_13281, VS_2998, VIBHAR_00261)
- metQ2 (Methionine ABC transporter substrate-binding protein): 1 of 10 genomes (VP0379)
- mmuM (Homocysteine S-methyltransferase (EC 2.1.1.10)): 1 of 10 genomes (VAS14_13164)
